Biguanides
Homo sapiens, Comparative Toxicogenomics Database, MeSH D001645

Biguanides analog affects the expression of mRNA:
- GATA5, SFRP1, SFRP4, SFRP5 (PMID 17463086)

Biguanides analog affects the methylation of protein:
- H3-4 (PMID 17463086)

Biguanides analog results in decreased activity of protein:
- KDM1A (PMID 17463086)

Effects on cell and tissue processes:
- Biguanides results in increased apoptotic process, in MCF-7 Cells (PMID 34953865)
- Biguanides results in increased apoptotic process, in Breast, Cell Line, Tumor (PMID 34953865)
- Biguanides results in increased cell death, in Erythrocytes (PMID 34953865)
- Biguanides results in decreased cellular metabolic process, in MCF-7 Cells (PMID 34953865)
- Biguanides results in decreased cellular metabolic process, in Breast, Cell Line, Tumor (PMID 34953865)
- [Biguanides affects mitotic cell cycle process] which results in increased G0 to G1 transition, in MCF-7 Cells (PMID 34953865)
- [Biguanides affects mitotic cell cycle process] which affects G2/M transition of mitotic cell cycle, in MCF-7 Cells (PMID 34953865)
- Biguanides affects mitotic cell cycle process, in MCF-7 Cells (PMID 34953865)
- [Biguanides affects mitotic cell cycle process] which results in decreased mitotic S phase, in MCF-7 Cells (PMID 34953865)
- Biguanides affects reactive oxygen species metabolic process, in MCF-7 Cells, Intracellular Space (PMID 34953865)
- [Biguanides affects reactive oxygen species metabolic process] which results in increased abundance of Reactive Oxygen Species, in MCF-7 Cells, Intracellular Space (PMID 34953865)
- Biguanides affects regulation of mitochondrial membrane potential, in MCF-7 Cells (PMID 34953865)
- [Cimetidine affects xenobiotic transport] which affects the import of Biguanides, in MCF-7 Cells (PMID 34953865)
- [Cimetidine affects xenobiotic transport] which affects the import of Biguanides, in Breast, Cell Line, Tumor (PMID 34953865)
- [Disopyramide affects xenobiotic transport] which affects the import of Biguanides, in Breast, Cell Line, Tumor (PMID 34953865)
- [Disopyramide affects xenobiotic transport] which affects the import of Biguanides, in MCF-7 Cells (PMID 34953865)
- [Pyrimethamine affects xenobiotic transport] which affects the import of Biguanides, in MCF-7 Cells (PMID 34953865)
- [Pyrimethamine affects xenobiotic transport] which affects the import of Biguanides, in Breast, Cell Line, Tumor (PMID 34953865)
